EC 1.1.1.420: D-apiose dehydrogenase

Class: Oxidoreductases (EC 1.-.-.-) > Acting on the CH-OH group of donors (EC 1.1.-.-) > With NAD(+) or NADP(+) as acceptor (EC 1.1.1.-)
Reaction catalysed:
- D-apiofuranose + NAD(+) = D-apionolactone + NADH + H(+)
Rhea reactions: D-apiofuranose + NAD(+) = D-apionolactone + NADH + H(+) (RHEA:57056)
Comments:
- The enzyme, characterized from several bacterial species, is involved in a catabolic pathway for D-apiose.
Pathways recorded on its proteins:
- Carbohydrate metabolism (2)

Swiss-Prot proteins (2 in 2 organisms):
- Paraburkholderia graminis (strain ATCC 700544 / DSM 17151 / LMG 18924 / NCIMB 13744 / C4D1M): apsD (B1G894)
- Rhizobium rhizogenes (strain K84 / ATCC BAA-868) (Agrobacterium radiobacter): apsD (B9JK80)
